Relations of Homo sapiens PIGS in Comparative Toxicogenomics Database, through Pathway Commons
Pathway Commons computed the links between genes from records about chemicals. Many just mean that two genes share a chemical or a treatment in the cited papers.

PIGS has its expression controlled by INS [PMID 28628672].
PIGS is affected by (+)-catechin [PMID 24763279]; 2-methylcholine [PMID 21179406]; 3-isobutyl-1-methyl-7H-xanthine [PMID 28628672]; CGP 52608 [PMID 28238834]; benzo[a]pyrene [PMID 27901495]; bisphenol A [PMID 28628672, 31601247, 34186270]; butanal [PMID 26079696]; copper(II) sulfate [PMID 19549813]; cyclosporin A [PMID 20106945]; dexamethasone [PMID 28628672]; fulvestrant [PMID 31601247]; hydralazine [PMID 17183730]; indometacin [PMID 28628672]; ivermectin [PMID 32959892]; silicon dioxide [PMID 25895662, 34973136]; sodium arsenite [PMID 33939924]; titanium dioxide [PMID 34973136]; valproic acid [PMID 17183730, 23179753, 25979313, 27188386].
PIGS is in a complex with CAPRIN1; RORA.